Curated chemical-gene interactions, Comparative Toxicogenomics Database
Organism: Homo sapiens

The compound results in increased expression of mRNA:
- ABCC1, ABLIM3, ABTB3, ACBD5, ACOT11, ACSL3, ACTA1, ACTB, ACTG1, ACTG2, ACTN1, ACVR1, ACVR1B, ADAP1, ADCY9, ADGRG1, ADGRG3, ADM, ADM2, ADNP2, ADPRM, AFF4, AFG2A, AHR, AKAP10, AKAP12, ALDH1B1, ALDH3A1, ALMS1-IT1, AMN1, AMOTL2, ANAPC10, ANGPTL4, ANKRD1, ANKRD12, ANKRD13C, ANKRD33B, ANKRD50, ANKRD9, ANXA3, APOL6, APOLD1, AQP3, AQP8, ARHGAP29, ARHGAP30, ARHGAP32, ARHGAP40, ARHGAP42, ARHGDIB, ARHGEF28, ARID4B, ARID5B, ARIH2OS, ARL13B, ARL5B, ARRDC3, ARSG, ASAH2, ASAP1, ASCC2, ASNS, ATAD1, ATAD2B, ATF3, ATF7IP, ATF7IP2, ATOH8, ATP13A5, ATP2A2, ATP2B2, ATP6V0E2-AS1, ATP6V1A, ATP6V1H, ATXN7, AXL, B3GNT3, BACH1, BAMBI, BCL3, BCL6, BCOR, BEND7, BHLHE40, BICC1, BICDL1, BICRAL, BIK, BIRC3, BMF, BMS1P1, BNIP1, BNIP2, BRAF, BRD4, BTBD8, HDIP1, C5AR1, C5orf22, C5orf34, C9orf72, CABLES1, CACNA1H, CACNB4, CAPN3, CAPN5, CARF, CAVIN2, CBLL1, CBX4, CBX5, CCDC144NL, CCDC174, CCDC186, CCDC50, CCDC59, CCDC68, CCDC86, CCL20, CCN1, CCN2, CCNB1IP1, CCND1, CCNH, CCNJ, CCNJL, CCNL1, CCPG1, CCR6, CCR7, CCSER2, CD109, CD22, CD55, CD9, CD93, CDC14A, CDC14B, CDK17, CDKAL1, CDKL5, CDKN1A, CDKN2AIP, CDON, CDR2, CEACAM1, CEBPB, CEBPG, CEMIP, CERS6 (PMID 28988120)
- CFAP97, CHD2, CHD6, CHD7, CHD9, CHIAP2, CHKA, CHN2, CHST15, CHST3, CISH, CITED2, CLASRP, CLCF1, CLCN3, CLDN1, CLGN, CLIC1, CLK1, CLK3, CLK4, CLN5, CMIP, CNKSR3, CNN1, CNN2, CNNM1, CNTLN, COQ10B, COX10, CPEB4, CPT1A, CREBRF, CRIPTO, CRTC3, CSF1, CSGALNACT2, CSNK1A1, CSNK1G1, CSNK1G3, CSRNP1, CSRP1, CTH, CXCL3, CXCL8, CXXC5, CYP19A1, CYP1A1, CYP1A2, CYP1B1, CYP24A1, CYTH1, CYTOR, DAPK3, DCAF10, DDIT4, DDX21, DENND1A, DENND4A, DENND5A, DIAPH2, DIAPH3-AS1, DIP2C-AS1, DISC1, DIXDC1, DLC1, DLL4, DNAJC12, DNAJC6, DOK6, DR1, DRC10, DRD5, DSP, DUSP1, DUSP10, DUSP15, DUSP16, DUSP5, DUSP6, DUSP8, DYRK1A, EAF1, EDA, EEPD1, EFNA1, EGFR, EGFR-AS1, EGR1, EGR3, EGR4, EHBP1, ELF3, ELF4, ELL2, ENAH, ENC1, ENO2, ENPP1, EPAS1, EPB41L4B, EPC1, EPC2, EPHA2, EPS8, ERBIN, ERN1, ERRFI1, ESCO1, ESF1, ETS1, ETS2, ETV4, EVA1A, EXT1, F2RL1, FAM107B, FAM110B, FAM110C, FAM169A, FAM171A1, FAM174A, FAM193A, FAM20A, FAM222B, FAM225A, FAM225B, FAM241A, FAM43A, FAM47E, FAM86B3P, FAM89A, FAXDC2, FBXL20, FBXO25, FBXO27, FBXO30, FBXO46, FBXO8, FEM1C, FERMT2, FGD4, FHL2, FILIP1L, FMNL2, FNBP1L, FNBP4, FNDC3B, FNIP1, FOS (PMID 28988120)
- FOSL1, FOSL2, FOXJ3, FOXN3, FOXO1, FOXO3, FOXP1, FOXQ1, FRK, FRMD3, FSD1L, FST, FUT1, FUT3, FZD5, FZD7, G0S2, GAB2, GAD1, GADD45A, GADD45B, GALNT6, GAREM1, GARRE1, GARS1, GASK1B, GBP1P1, GBP2, GCM1, GCNT3, GDF15, GLIPR1, GLRA1, GLUL, GMEB1, GNA13, GNAI1, GNAQ, GNAZ, GNPDA2, GPATCH2, GPATCH2L, GPC6, GPCPD1, GPR137C, GPR3, GPRC5C, GRAMD1A, GRB10, GRHL3, GRIN2A, GRIN2D, GRK5, GRPEL2, GRPEL2-AS1, GSDMB, GSE1, GSTP1, GTPBP1, GZF1, H1-3, H2AC6, H2BC11, HAMP, HAND1, HASPIN, HAUS6, HBEGF, HBP1, HCAR2, HEG1, HELQ, HES1, HEY1, HIF1A, HIVEP1, HK2, HMGXB4, HNF1B, HR, HRC, HRK, HS3ST3B1, HS3ST5, HSD17B2, HSPA12A, HSPA4L, HSPA6, HYCC2, ICOSLG, ID1, ID2, ID3, IER2, IER3, IFNGR1, IFNLR1, IGF2-AS, IGFBP1, IGFBP3, IGFBP4, IL11, IL1RN, IL21-AS1, IL6ST, INAVA, INHBB, INHBE, INPP1, IPMK, IQCH, IRAK2, IRF1, IRF2BP2, IRF2BPL, IRS1, ISM1, ITGA1, ITGA2, ITPR3, ITPRID2, ITPRIP, ITPRIPL2, JAG1, JAML, JMJD6, JUN, JUNB, JUND, KALRN, KBTBD2, KCMF1, KCNE3, KCNG3, KCTD13, KDM3A, KDM5A, KDM6A, KDM6B, KDM7A, KHDRBS3, KICS2, KLF10, KLF11, KLF3, KLF5, KLF6, KLF7, KLF9, KLHDC1 (PMID 28988120)
- KLHL21, KLHL5, KMT2E, KPNA5, KRCC1, KRT17, KRT31, KRTAP5-2, KSR1, L3MBTL4, LATS1, LCA5, LCN10, LCOR, LDLR, LDLRAD4, LEAP2, LEPROTL1, LETM2, LGALS3, LGR5, LIF, LIMK2, LIN54, LIN7A, LINC00511, LINC00635, LINC00967, LINC01606, LINC01608, LINC02072, LINC02119, LINC02365, LINC02487, LINGO4, LINS1, LIPG, LMO4, LMTK2, LNX2, LONRF3, LPAR5, LPP, LRCH1, LRIG2, LRIG3, LRP11, LRP4, LRP5L, LRP8, LRRC25, LRRC8A, LRRC8D, LURAP1L, MAB21L3, MAFF, MAFG, MAG, MAGI1, MAGI3, MAK16, MALRD1, MAML2, MAP1B, MAP1LC3B, MAP1LC3B2, MAP3K14, MAP3K8, MAPK6, MAPT, MARK4, MARVELD2, MBL2, MBNL1, MBNL2, MBP, MCC, MCL1, MCPH1, MDM2, MDM4, MED1, MED13L, MED30, MEF2A, MEF2D, MEIS2, MEX3C, MIA2, MICU3, MIDEAS, MIPOL1, MIR4435-2HG, MIR593, MIXL1, MLF1, MLLT10, MMD, MPP7, MPZL2, MPZL3, MRAS, MRC2, MRGPRX4, MRNIP, MRPS30, MSI2, MT1E, MT1F, MT1M, MT1X, MTBP, MTERF4, MTHFD2, MTMR6, MTX3, MUC5B, MXD1, MYADML2, MYC, MYCL, MYL12A, MYL9, MYO10, MYO1E, NAB2, NABP1, NAMPT, NAV2, NBPF1, NCOA3, NCOA4, NCOA7, NCOR2, NDUFAF5, NECTIN3, NEDD4L, NEDD9, NET1, NEUROG2, NEXN, NFE2L2, NFIB, NFIL3, NFKBIA, NHLRC2, NIPA1, NKAIN1, NKD1, NKD2 (PMID 28988120)
- NKX2-5, NMD3, NOM1, NR1D1, NR1D2, NR3C1, NR4A1, NR4A3, NRIP1, NRP1, NSUN3, NSUN6, NUAK2, NUDT4, NUPR1, NVL, OAS1, OCSTAMP, ODR4, OGA, ONECUT2, OPTN, ORM1, OSER1, OSGIN2, OSMR, OTOG, OVGP1, OVOL1, P2RY8, PABIR1, PALLD, PALM2AKAP2, PANK3, PAPOLG, PARD3, PARD6B, PAWR, PCDH1, PCDHB13, PCK1, PDE3A, PDE4D, PDE9A, PDGFA, PDLIM5, PDLIM7, PEG3, PELI1, PEX13, PFDN2, PFKFB3, PHACTR2, PHACTR3, PHC3, PHF3, PHLDA1, PIM1, PIM3, PIP4P2, PIP5K1B, PJA2, PLA2G4F, PLAA, PLAC8, PLAG1, PLAU, PLD6, PLEKHF2, PLIN2, PLK2, PLK3, PLSCR4, PMAIP1, PMS2CL, PNMA6A, POR, POU2AF1, PPARG, PPARGC1A, PPM1A, PPP1R15A, PPP1R15B, PPP3CC, PPP4R2, PRAG1, PRKCA, PRKCB, PROSER2, PROX1, PRRG1, PRTG, PTEN, PTGDR2, PTHLH, PTP4A1, PTPDC1, PTPN12, PTPRB, PTPRG, PTPRH, PTPRJ, PVR, PVT1, PXDC1, PYROXD1, RAB30, RAB3GAP2, RAB9A, RABGGTB, RAD54L2, RALGAPA1P1, RALGAPA2, RANBP17, RAP1GAP, RAPGEF1, RAPGEF5, RAPH1, RASD1, RASGRF2, RASSF2, RB1CC1, RBM33, RBM48, RCOR3, REST, RFFL, RGL1, RGMB, RGS10, RHOB, RHPN2, RIOK3, RIPK4, RIPOR1, RIPOR3, RLIM, RND1, RNF144B, RNF150, RNF157, RNF169, RNF19A, RNF43, RNU1-1, RNU1-2, RNU1-4, RNVU1-18, RNVU1-7, ROBO1 (PMID 28988120)
- ROCK2, RP9, RREB1, RRP8, RSBN1L, RSF1, RTP3, RUNX1, RUSC2, RYBP, S100P, S1PR2, SAMD11, SAMD4A, SAMD8, SARS1, SAT1, SCAPER, SCARB2, SCNN1A, SDC4, SDE2, SEC14L4, SEC14L6, SEC24B, SEMA3F, SEMA3G, SEPSECS, SERPINE1, SERTAD2, SESN2, SGMS1, SH2B3, SH3BGRL2, SH3BP2, SH3BP4, SH3D19, SH3GLB1, SH3RF1, SH3TC1, SHB, SIAH1, SIAH2, SIK1, SINHCAF, SIPA1L2, SIX4, SKIL, SLC12A4, SLC12A7, SLC16A14, SLC16A6, SLC16A9, SLC19A2, SLC20A1, SLC20A2, SLC23A2, SLC25A25, SLC25A33, SLC25A36, SLC2A1, SLC2A11, SLC2A14, SLC2A4, SLC2A8, SLC30A1, SLC30A2, SLC35G2, SLC38A2, SLC3A2, SLC43A2, SLC44A2, SLC4A7, SLC51A, SLC51B, SLC7A1, SLC7A11, SLC7A2, SLC7A5, SLC7A6, SLED1, SMAD1, SMAD5, SMAD7, SMAD9, SMG1P1, SMG1P3, SNAI1, SNAI2, SNAPC1, SNORA21, SNORA31, SNORA80B, SNORA84, SNORD117, SNORD121B, SNORD18A, SNORD59A, SNTB1, SNX16, SOCS2, SOCS2-AS1, SOCS4, SOCS6, SORL1, SOS1, SOWAHC, SOX4, SOX5, SOX9, SP3, SPATS2L, SPIRE1, SPMIP5, SPOCK1, SPOPL, SPRED1, SPRED2, SPRING1, SPRY1, SPRY2, SPRY4, SPTBN1, SQSTM1, SRARP, SRF, SRFBP1, SRGAP2B, SRGAP2C, SRPX2, SRXN1, ST3GAL6, STARD13, STAT3, STBD1, STC2, STK17A, STK17B, STON2, STRN3, STX3, SUCO, SULT2A1, SUSD6, SYDE2, TAB2, TAB3, TAF1D, TAGLN, TANC2 (PMID 28988120)
- TANGO6, TARS1, TAT, TBC1D9, TBCEL, TBL1XR1, TBX3, TBX4, TCF12, TCF7L2, TCIM, TCP11, TCP11L2, TEAD4, TENM2-AS1, TENT5B, TET2, TET3, TEX19, TGFA, TGFBR3, TGIF1, THAP9, THBS1, THRB, THUMPD2, TIGD2, TIMP3, TIPARP, TLCD5, TLE1, TLE3, TLK2, TM4SF1, TMBIM1, TMC7, TMCC1, TMEFF1, TMEM120B, TMEM135, TMEM150B, TMEM154, TMEM169, TMEM183A, TMEM37, TMEM51-AS1, TMIGD3, TMTC1, TNFAIP2, TNFAIP3, TNFRSF12A, TNFRSF1A, TNFRSF21, TNFSF4, TNS1, TNS2, TNS3, TOGARAM1, TOX3, TPM4, TRAF4, TRAPPC11, TRIB1, TRIB3, TRIM23, TRIM33, TRIM38, TRIQK, TRMT44, TRNP1, TRPM4, TRPV4, TSC22D1, TSC22D2, TSKU, TUFT1, TULP2, TULP4, TXNRD1, UBASH3B, UBE2H, UBE2W, UBOX5, UGCG, UGT1A1, UHRF2, UNC5B-AS1, UPK1A-AS1, USP12, USP31, USP36, USP37, USP38, USP43, USP6NL, UTP15, UTP25, UVRAG, VAMP2, VCL, VEGFA, VEZF1, VMP1, VNN1, VPS37A, WDFY2, WDR35, WDR43, WEE1, WEE2, WNK4, WNT11, WWC1, XBP1, YARS1, YIPF4, YPEL2, YRDC, ZBTB1, ZBTB10, ZBTB2, ZBTB21, ZBTB25, ZBTB37, ZBTB38, ZBTB4, ZBTB6, ZC3H12C, ZC3H6, ZCCHC4, ZEB1, ZFAND1, ZFAND3, ZFAND5, ZFAS1, ZFHX3, ZFP36, ZFP36L1, ZFP36L2, ZMIZ1, ZNF100, ZNF114, ZNF117, ZNF121, ZNF133, ZNF136, ZNF16, ZNF184, ZNF19, ZNF202 (PMID 28988120)
- ZNF251, ZNF280C, ZNF280D, ZNF292, ZNF3, ZNF333, ZNF34, ZNF343, ZNF398, ZNF415, ZNF43, ZNF431, ZNF433, ZNF441, ZNF442, ZNF451, ZNF460, ZNF503, ZNF507, ZNF516, ZNF529, ZNF548, ZNF561, ZNF564, ZNF57, ZNF571, ZNF577, ZNF586, ZNF609, ZNF624, ZNF625, ZNF626, ZNF627, ZNF641, ZNF644, ZNF670-ZNF695, ZNF678, ZNF680, ZNF700, ZNF703, ZNF763, ZNF770, ZNF79, ZNF799, ZNF8, ZNF805, ZNF839, ZNF844, ZNF85, ZNF852, ZNHIT6, ZNRF3, ZSCAN12, ZSCAN21, ZSWIM4, ZSWIM6, ZYX (PMID 28988120)
- CYP2B6, CYP2C9, G6PC1, NR1I3 (PMID 30364229)
- DDIT3 (PMID 24136188)
- UTRN (PMID 22028826)

The compound results in decreased expression of mRNA:
- AAR2, ABAT, ABCB6, ABCD3, ABCD4, ABCG5, ABCG8, ACBD7, ACSS1, ACTR5, ACYP1, ADCY3, ADCY6, ADH1B, ADH6, ADIPOR2, ADPRS, AFG2B, AFMID, AGPAT5, AHNAK, AHSA2P, AKR1C1, AKT1S1, AKTIP, ALDH1L1, ALDH5A1, ALG2, ALG6, AMD1, AMER1, AMT, ANAPC15, ANGPTL1, ANKLE1, ANKRD10, ANKRD16, ANKRD37, ANKRD52, ANKRD65, ANKS3, AP1G1, AP5S1, APBB1, APH1B, API5, APOL2, APTR, ARGLU1, ARHGAP11A, ARHGAP27P1, ARHGEF39, ARL17B, ARL6IP1, ARMC5, ARMC7, ARPIN, ARRDC4, ARSI, ASF1B, ASPM, ATAT1, ATF5, ATG16L2, ATMIN, ATP5MC1, ATP6V0A1, ATP6V1B2, ATPSCKMT, ATXN7L3, AURKA, AURKB, B9D1, BAG2, BAG3, BBS4, BCORL1, BEND3, BICD2, BIRC5, BLCAP, BLOC1S3, BMS1P17, BMS1P22, BOLA3-DT, BORCS6, BPGM, BRD2, BRD8, BRMS1L, BTK, BTN2A3P, BTN3A2, BUB1, BUB1B, C11orf65, C12orf43, C14orf119, C18orf54, C1GALT1C1L, C1orf174, C21orf58, C2CD5, C2orf68, C3orf70, C6orf62, C9orf40, CAD, CALCOCO1, CALCRL, CALM1, CANT1, CARHSP1, CASP2, CASP9, CASS4, CAT, CAVIN1, CBX2, CCDC120, CCDC137, CCDC142, CCDC15, CCDC157, CCDC180, CCDC77, CCDC88A, CCNA2, CCNB1, CCNB2, CCNE2, CCNF, CD274, CD2BP2, CD83, CDAN1, CDC23, CDC25C, CDC26, CDC42EP4, CDCA2, CDCA3, CDCA4, CDCA5, CDCA8, CDK1, CDK13, CDKN2C, CDR2L, CEBPE (PMID 28988120)
- CELF6, CEMP1, CENPA, CENPC, CENPF, CENPI, CEP57L1, CEP68, CEP76, CEP85, CFAP119, CHDH, CHORDC1, CHST10, CHTF8, CIMIP2A, CIRBP, CIT, CKAP2, CKAP2L, CKS2, CLDN7, CLP1, CLPTM1, CMTM4, CNEP1R1, CNP, CNPY2, CNTROB, COA5, COQ4, COQ9, CPSF6, CPT2, CREB3L3, CRIP3, CRIPT, CSRP2, CUL3, CUTALP, CUTC, CYB561A3, CYB561D1, CYLD, CYP4F62P, CYP51A1, DALRD3, DAXX, DBR1, DCAF6, DCAF8L2, DCLRE1B, DDB2, DDI2, DDIAS, DDX11, DDX11-AS1, DDX23, DDX3X, DDX6, DEDD2, DEPDC1, DEPDC1-AS1, DEPDC7, DERA, DEXI, DFFB, DGCR8, DHCR7, DHRS1, DHRS4-AS1, DICER1-AS1, DIDO1, DKK1, DLEU2, DLGAP5, DLX6, DNAJA1, DNAJC19, DNMT3B, DPYSL2, DRC3, DSN1, DSTYK, DTX4, DTYMK, DUSP14, DUXAP8, DYNLL1, DYNLL2, DYRK3, E2F2, E2F8, EDA2R, EDC4, EED, EEF1AKMT3, EEF2K, EFNA3, EFNA4, EFNB1, EHD1, EIF1AD, EIF4E2, EIF5, ELMOD3, ELP5, ELP6, EMILIN3, ENTPD7, EPHX2, EPM2AIP1, EPOP, ERCC6L, ESPL1, EVC, EXO5, EXTL2, EXTL3, EZR, FAAP24, FADD, FAHD2A, FAIM, FAM110A, FAM111A, FAM111B, FAM117A, FAM120C, FAM156B, FAM184B, ZBED8L, ZBED8, FAM217B, FAM229A, FAM32A, FAM43B, FAM76B, SACK1D, FAM86B1, FANCD2, FANCL, FANCM, FAR1, FASTKD5, FBN1, FBXO3, FBXO43, FBXO5, FBXO9 (PMID 28988120)
- FCGBP, FDFT1, FEN1, FGD1, FHOD3, FJX1, FKBP7, FKBPL, FMO9P, FOXA1, FOXD2, FOXD2-AS1, FOXL1, FRMD8, FUBP1, FUS, FXYD2, FZD4, GATM, GCSH, GDPGP1, GEMIN4, GEMIN7, GEN1, GET1, GFOD2, GINS1, GINS3, GJC1, GLCE, GLMN, GNB3, GNMT, GNPNAT1, GNRHR2, GOLGA2P5, GPLD1, GRB7, GRIN2B, GSAP, GSTA2, GSTA4, GTF2IRD1P1, GTSE1, GUF1, GUSBP1, GXYLT1, H2AP, H2AX, H2AZ1, H3-3A, H3C1, HAUS8, HBS1L, HDHD3, HEATR5A, HERC2, HEXIM1, HHEX, HIF1AN, HILPDA, HMGB3, HMGN2, HMGN3, HMMR, HNRNPA0, HNRNPH3, HOGA1, HOMEZ, HOXA3, HOXD1, HPS6, HSPA1A, HSPA8, HSPB6, HSPE1, ICAM3, IDI1, IFIT1, IFT20, IFT25, IFT46, IGIP, IGSF3, IL17D, IL18BP, IMP3, INCENP, ING4, INTS3, INTS5, KLHL27, IQCC, IQGAP3, ITPRIPL1, JAGN1, JCHAIN, JRK, KBTBD4, KBTBD6, KCTD2, KCTD7, KDM4A, KDM8, KHDC4, KIAA0232, KIF11, KIF14, KIF18A, KIF18B, KIF20A, KIF20B, KIF23, KIF2C, KIF9, KIFC1, KLB, KLC4, KLHDC7A, KLHL14, KLHL41, KNL1, KNOP1, KNSTRN, KPNA2, LAT, LBR, LBX2, LDAF1, LDHD, LENEP, LFNG, LGR4, LINC00620, LINC00680, LINC01381, LINC02210, LINC02693, LIX1L, LLPH, LMNB1, LONRF1, LPIN3, LRR1, LRRC14, LRRC20, LTB, LUC7L3, LY6G5B, LYPD3 (PMID 28988120)
- LYSMD4, MAGEE1, MAGEH1, MALSU1, MANBAL, MAP2, MAPKAP1, MARCHF9, MARF1, MARVELD3, MAT2A, MBD4, MEAK7, MED20, MED22, MED25, MED31, MED6, MEGF8, MEN1, MEPCE, MESP1, METTL3, METTL4, MEX3B, MFAP1, MFN1, MGAT1, MGST3, MHENCR, MIEF2, MINDY1, MIR1915HG, MIR210HG, MIR22HG, MIR600HG, MIR641, MIRLET7D, MIS18A, MISP3, MKI67, MKKS, MKS1, MLEC, MLH3, MLYCD, MMAB, MMP19, MOB1A, MOB2, MOB3C, MREG, MRFAP1L1, MRM2, MRPL49, MRPL51, MRPS17, MRPS18C, MRPS21, MRPS26, MRPS31, MSH6, MSMO1, MSRB1, MTA2, MTERF1, MTERF2, MTMR4, MTRFR, MUC6, MYH3, MYOM3, N4BP2L2, NACC2, NAGK, NARF, NBR2, NCAPD2, NCAPG, NCDN, NCOA5, NDC80, NECAP2, NECTIN1, NEK2, NEMP1, NEMP2, NEU3, NFATC2IP, NFE2, NFYA, NHLRC3, NINL, NMT2, NOC3L, NOP56, NOSTRIN, NPIPA1, NPIPA3, NPR2, NRARP, NRAV, NRBP2, NRM, NSDHL, NSUN5P1, NT5DC2, NTN4, NUF2, NUP42, NUP43, NUP62, NUSAP1, NUTM2E, NXF1, OAZ2, OCEL1, ODF2L, OGFR, OIP5, OLMALINC, ORC6, ORMDL1, OSBPL11, OSBPL7, OSGEPL1, OTX1, PAGE4, PAIP2B, PANX1, PAQR4, PAQR6, PAQR9, PARP2, PARP4, PBK, PBXIP1, PCBP1-AS1, PCED1A, PCF11, PCNA, PDCD4, PDCD7, PDCL, PDP2, PEG10, PEX11A, PGBD1, PGBD5, PHAF1 (PMID 28988120)
- PHF23, PHF8, PHLDA3, PI4KB, PIERCE1, PIF1, PIGP, PIGW, PIK3R3, PIM2, PIMREG, PIP4P1, PIP5K1C, PITPNA-AS1, PKD2, PKN3, PLAGL2, PLD2, PLEKHA8P1, PLEKHO2, PLK1, PLPP1, PLXNC1, PM20D2, PMM1, PNISR, PNN, PNRC2, POC1A, POFUT4, POLA2, POLE2, POLE3, POLG, POLH, POLR1C, POLR1G, POLR2A, POLR2B, POMGNT2, POP5, POP7, POU4F1, POU5F1, PPP1R13L, PPP1R3E, PPWD1, PRADC1, PRCC, PRELID3A, PRKAB2, PRMT5, PRMT7, PRPSAP1, PRR11, PRR15L, PRUNE1, PSKH1, PSMD12, PSRC1, PTPN18, PTTG1, PURB, PURPL, PWWP3A, QNG1, RAB11FIP5, RAB27A, RAB40B, RAB5B, RABGEF1P1, RABIF, RABL2A, RACGAP1, RAD51, RAD54B, RAPGEFL1, RBBP6, RBBP7, RBIS, RBL2, RBM12, RBM12B, RBM14, RBM4B, RC3H1, RCCD1, RCN2, RECQL5, REXO5, RFC4, RFX5, RFXAP, RHEX, RHNO1, RIC8A, RIC8B, RILPL2, RIPK1, RMI2, RNF103, RNF141, RNF26, RNF32, RNF34, RNPC3, RNU7-1, RPA1, RPA2, RPL36AL, RPS26, RPUSD2, RRM2, RSKR, RTKN, RTKN2, RUFY2, RWDD2A, RXRB, SALL2, SAMD10, SAMD9, SAMHD1, SASS6, SBNO1, SCARNA12, SCML2, SDHAF1, SDHAF2, SEC16A, SEMA7A, SERINC4, SERTAD3, SESN1, SF3B4, SFTPB, SFXN2, SFXN3, SFXN5, SGO2, SH2B1, SH2D4A, SH3BP5-AS1, SH3BP5L, SHF, SHPK, SIRPA, SKP2, SLC18A2, SLC22A4 (PMID 28988120)
- SLC25A14, SLC25A19, SLC25A29, SLC35E2B, SLC61A1, SLC6A12, SLC9A6, SMC4, SMC5, SMG5, SMG9, SMIM24, SMO, SMYD4, SNAP47, SNHG20, SNHG3, SNN, SNORA10, SNORA11, SNORA13, SNORA25, SNORA2B, SNORA74A, SNRNP35, SNX13, SOS2, SOX13, SPA17, SPATA2, SPC24, SPC25, SPDL1, SPRTN, SPRYD4, SPTLC3, SQLE, SRSF1, SRSF2, SRSF5, SRSF6, SS18, SS18L2, STARD7, STK38, STMN1, STRADB, SUGP1, SUGP2, SUMF1, SUV39H1, SVEP1, SWI5, SYDE1, TAAR6, TACC3, TAF15, TAF6L, TAOK2, TARDBP, TBC1D13, TBC1D2, TBC1D20, TBC1D7, TBCC, TCF19, TCHP, TCTN2, TDP1, TENT5A, TESK2, TFB2M, TGFBR2, TGM1, THAP11, THNSL1, TICRR, TIGD3, TIMM10B, TIMM21, TIMM44, TIMM8A, TM2D3, TMBIM4, TMED6, TMEM115, TMEM138, TMEM143, TMEM147-AS1, TMEM14A, TMEM168, TMEM170B, FAABTP, TMEM198B, TMEM217, TMEM41B, TMEM80, TMEM97, TMPO, TMT1A, TMT1B, TIPE1, TNFRSF10D, TNFRSF13B, TNFSF10, TNK1, CNOT12, TNRC6A, TOB1, TOB2, TOE1, TOP2A, TPM3P9, TPRG1L, TPRXL, TPX2, TRA2A, TRA2B, TRADD, TRAPPC13, TRAPPC4, TRIAP1, TRIM25, TRIM27, TRIM3, TRIM32, TRIM47, TRIM52, TRIM62, TRIM65, TRIM66, TRIOBP, TRIP13, TRMT2B, TRMU, TRNAU1AP, TROAP, TRPV1, TSEN2, TSPAN17, TSPAN8, TSPYL4, TTC28-AS1, TTC31, TTC6, TTC9C, TTK, TTPAL, TUB, TUBA1A (PMID 28988120)
- TUBA1B, TUBA1C, TUBA4B, TUBB, TUBB4B, TUBB6, TUBB8, TUBD1, TUSC2, TXLNA, TXNL4B, TXNRD3, UBC, UBE2C, UBE2Q2, UBE4B, UBL4A, UBQLNL, UBTD2, UCK1, UHMK1, UNC119B, UPF2, UPF3B, URI1, USP20, USP28, USP35, USP40, USP50, VAMP1, VANGL1, VAV3, VCP, VMA22, VPS18, VPS45, VPS4B, VSIG10, VSNL1, WDR37, WDR6, WRAP53, YAE1, YJEFN3, ZBED10P, ZBED5-AS1, ZBTB7A, ZBTB9, ZC3HAV1, ZCCHC17, ZDHHC11, ZDHHC23, ZDHHC6, ZFP62, ZFP69, ZFX, ZFYVE21, ZFYVE26, ZKSCAN5, ZKSCAN8P1, ZMYM3, ZNF112, ZNF165, ZNF174, ZNF182, ZNF207, ZNF221, ZNF235, ZNF248, ZNF257, ZNF280A, ZNF284, ZNF286B, ZNF318, ZNF32, ZNF367, ZNF436, ZNF45, ZNF468, ZNF512, ZNF514, ZNF530, ZNF540, ZNF547, ZNF551, ZNF552, ZNF556, ZNF559, ZNF589, ZNF599, ZNF605, ZNF607, ZNF629, ZNF652, ZNF682, ZNF71, ZNF740, ZNF767P, ZNF783, ZNF789, ZRANB2, ZSCAN16, ZSCAN25, ZSWIM3 (PMID 28988120)

The compound affects the expression of mRNA:
- ADORA2A, ARL4A, DCDC2, DNAJB1, HSPA1B, IER5, MT1G (PMID 28988120)
- HLA-A (PMID 25811541)

The compound results in decreased activity of protein:
- CYP1A1, CYP1B1 (PMID 33814510)
- ABCB4 (PMID 28437613)
- DHODH (PMID 9802339)

The compound results in increased phosphorylation of protein:
- EIF2S1, JUN, MAPK1, MAPK3 (PMID 28988120)

The compound results in increased expression of protein:
- ATF4, DDIT3 (PMID 28988120)

The compound binds to protein:
- AHR (PMID 25329374)

The compound results in increased activity of protein:
- NR1I2 (PMID 25455453)

The compound results in increased expression of protein alternative form:
- XBP1 (PMID 28988120)

Interactions in context:
- 4-phenylbutyric acid inhibits the reaction [the compound results in increased expression of ATF4 protein] (PMID 28988120)
- Bongkrekic Acid inhibits the reaction [the compound results in increased expression of ATF4 protein] (PMID 29427785)
- [Galactose co-treated with Glucose deficiency] promotes the reaction [the compound results in increased expression of ATF4 protein] (PMID 29427785)
- MAPK1 protein affects the reaction [the compound results in increased expression of ATF4 protein] (PMID 28988120)
- MAPK3 protein affects the reaction [the compound results in increased expression of ATF4 protein] (PMID 28988120)
- the compound inhibits the reaction [[IL13 protein co-treated with IL4 protein] inhibits the reaction [[Calcitriol co-treated with Tetradecanoylphorbol Acetate co-treated with Lipopolysaccharides] affects the expression of and affects the activity of CASP1 protein]] (PMID 26091108)
- the compound inhibits the reaction [IL4 protein results in increased expression of CCL26 protein] (PMID 16045735)
- CYP3A4 protein results in increased metabolism of and results in decreased susceptibility to the compound (PMID 25860621)
- CYP3A4 protein results in increased susceptibility to the compound (PMID 21540358)
- [the compound results in increased activity of NR1I2 protein] which results in increased expression of CYP3A4 mRNA (PMID 25455453)
- 4-phenylbutyric acid inhibits the reaction [the compound results in increased expression of DDIT3 protein] (PMID 28988120)
- Bongkrekic Acid inhibits the reaction [the compound results in increased expression of DDIT3 protein] (PMID 29427785)
- [Galactose co-treated with Glucose deficiency] promotes the reaction [the compound results in increased expression of DDIT3 protein] (PMID 29427785)
- MAPK1 protein affects the reaction [the compound results in increased expression of DDIT3 protein] (PMID 28988120)
- MAPK3 protein affects the reaction [the compound results in increased expression of DDIT3 protein] (PMID 28988120)
- pyrazolanthrone inhibits the reaction [the compound results in increased expression of DDIT3 protein] (PMID 28988120)
- the compound inhibits the reaction [EGF protein results in increased activity of ELK1 protein] (PMID 30364229)
- the compound inhibits the reaction [EGF protein results in increased phosphorylation of EGFR protein] (PMID 30364229)
- [Colforsin co-treated with the compound] results in increased expression of FASN mRNA (PMID 30364229)
- Colforsin inhibits the reaction [the compound results in increased expression of G6PC1 mRNA] (PMID 30364229)
- the compound inhibits the reaction [[IL1B protein results in increased expression of NOS2 protein] which results in increased chemical synthesis of Nitric Oxide] (PMID 16393772)
- pyrazolanthrone inhibits the reaction [the compound results in increased phosphorylation of JUN protein] (PMID 28988120)
- 2-(2-chloro-4-iodophenylamino)-N-cyclopropylmethoxy-3,4-difluorobenzamide inhibits the reaction [the compound results in increased phosphorylation of MAPK1 protein] (PMID 28988120)
- 2-(2-chloro-4-iodophenylamino)-N-cyclopropylmethoxy-3,4-difluorobenzamide inhibits the reaction [the compound results in increased phosphorylation of MAPK3 protein] (PMID 28988120)
- Colforsin inhibits the reaction [the compound results in increased expression of PCK1 mRNA] (PMID 30364229)

Effects on cell and tissue processes:
- 2-(2-chloro-4-iodophenylamino)-N-cyclopropylmethoxy-3,4-difluorobenzamide promotes the reaction [the compound results in decreased ATP biosynthetic process], in Hep G2 Cells (PMID 28988120)
- 4-phenylbutyric acid inhibits the reaction [the compound results in decreased ATP biosynthetic process], in Hep G2 Cells (PMID 28988120)
- the compound results in decreased ATP biosynthetic process, in Hep G2 Cells (PMID 28988120, 29407385)
- the compound results in decreased ATP biosynthetic process, in Hepatocytes, Cells, Cultured (PMID 28988120)
- the compound results in decreased ATP biosynthetic process, in Hepatocytes, Cell Line (PMID 28988120)
- the compound results in decreased ATP biosynthetic process, in Hepatocytes, Cell Line, Tumor (PMID 29407385)
- pyrazolanthrone inhibits the reaction [the compound results in decreased ATP biosynthetic process], in Hep G2 Cells (PMID 28988120)
- the compound affects ATP metabolic process, in Liver, Cell Line (PMID 33460737)
- the compound affects ATP metabolic process, in Hep G2 Cells (PMID 33460737)
- [the compound affects ATP metabolic process] which affects the abundance of Adenosine Triphosphate, in Hep G2 Cells (PMID 33460737)
- [the compound affects ATP metabolic process] which results in decreased abundance of Adenosine Triphosphate, in Liver, Cell Line (PMID 33460737)
- [Uridine co-treated with Orotic Acid] inhibits the reaction [[the compound affects ATP metabolic process] which results in decreased abundance of Adenosine Triphosphate], in Liver, Cell Line (PMID 33460737)
- 4-phenylbutyric acid inhibits the reaction [the compound results in increased cell death], in Hep G2 Cells (PMID 28988120)
- ATF4 protein affects the reaction [the compound results in increased cell death], in Hep G2 Cells (PMID 28988120)
- DDIT3 protein affects the reaction [the compound results in increased cell death], in Hep G2 Cells (PMID 28988120)
- the compound results in increased cell death, in Blood, Cell Line, Tumor (PMID 27099147)
- the compound results in increased cell death, in K562 Cells (PMID 27099147)
- the compound results in increased cell death, in Hep G2 Cells (PMID 28988120)
- pyrazolanthrone inhibits the reaction [the compound results in increased cell death], in Hep G2 Cells (PMID 28988120)
- the compound affects cellular respiration, in Liver, Cell Line (PMID 33460737)
- the compound results in decreased membrane organization, in Liver, Cell Line, Cell Membrane (PMID 33460737)
- Bongkrekic Acid inhibits the reaction [the compound results in increased negative regulation of ATP biosynthetic process], in Hep G2 Cells (PMID 29427785)
- Cyclosporine inhibits the reaction [the compound results in increased negative regulation of ATP biosynthetic process], in Hep G2 Cells (PMID 29427785)
- [Galactose co-treated with Glucose deficiency] promotes the reaction [the compound results in increased negative regulation of ATP biosynthetic process], in Hep G2 Cells (PMID 29427785)
- the compound results in increased negative regulation of ATP biosynthetic process, in Hep G2 Cells (PMID 29427785)
- Bongkrekic Acid inhibits the reaction [the compound results in increased positive regulation of cell death], in Hep G2 Cells (PMID 29427785)
- Cyclosporine inhibits the reaction [the compound results in increased positive regulation of cell death], in Hep G2 Cells (PMID 29427785)
- the compound results in increased positive regulation of cell death, in Hep G2 Cells (PMID 25860621, 29427785)
- Bongkrekic Acid inhibits the reaction [the compound results in increased positive regulation of mitochondrial depolarization], in Hep G2 Cells (PMID 29427785)
- Cyclosporine inhibits the reaction [the compound results in increased positive regulation of mitochondrial depolarization], in Hep G2 Cells (PMID 29427785)
- the compound results in increased positive regulation of mitochondrial depolarization, in Hep G2 Cells (PMID 29427785)

Compound: Leflunomide (MeSH D000077339)
